Reaction: 1-Methyl-4-phenylpyridinium <-> 1-Methyl-4-phenylpyridinium (SABIO-RK)

Homo sapiens: enzyme, SLC22A2 (O15244). Source: Agmatine is efficiently transported by non-neuronal monoamine transporters extraneuronal monoamine transporter (EMT) and organic cation transporter 2 (OCT2) (PMID 12538837).
  1-Methyl-4-phenylpyridinium => 1-Methyl-4-phenylpyridinium; tissue kidney
Homo sapiens: enzyme, SLC22A2 (O15244). Source: Polyspecific cation transporters mediate luminal release of acetylcholine from bronchial epithelium (PMID 15817714).
  1-Methyl-4-phenylpyridinium => 1-Methyl-4-phenylpyridinium; inhibited by Acetylcholine
Homo sapiens: enzyme, SLC22A2 (O15244). Source: Differential pharmacological in vitro properties of organic cation transporters and regional distribution in rat brain (PMID 16581093).
  1-Methyl-4-phenylpyridinium => 1-Methyl-4-phenylpyridinium; inhibited by Dextroamphetamine
  1-Methyl-4-phenylpyridinium => 1-Methyl-4-phenylpyridinium; inhibited by 3,4-Methylenedioxymethamphetamine
  1-Methyl-4-phenylpyridinium => 1-Methyl-4-phenylpyridinium; inhibited by Cocaine
  1-Methyl-4-phenylpyridinium => 1-Methyl-4-phenylpyridinium; inhibited by Phencyclidine
  1-Methyl-4-phenylpyridinium => 1-Methyl-4-phenylpyridinium; inhibited by Ketamine
  1-Methyl-4-phenylpyridinium => 1-Methyl-4-phenylpyridinium; inhibited by Dizocilpine
  1-Methyl-4-phenylpyridinium => 1-Methyl-4-phenylpyridinium; inhibited by Amantadine
  1-Methyl-4-phenylpyridinium => 1-Methyl-4-phenylpyridinium; inhibited by Memantine
Homo sapiens: enzyme, SLC22A2 (O15244). Source: Cloning and characterization of two human polyspecific organic cation transporters (PMID 9260930).
  1-Methyl-4-phenylpyridinium => 1-Methyl-4-phenylpyridinium; tissue kidney
Homo sapiens: enzyme, SLC22A2 (O15244). Source: Human neurons express the polyspecific cation transporter hOCT2, which translocates monoamine neurotransmitters, amantadine, and memantine (PMID 9687576).
  1-Methyl-4-phenylpyridinium => 1-Methyl-4-phenylpyridinium; tissue neuron
Homo sapiens: enzyme, SLC22A1 (O15245). Source: Agmatine is efficiently transported by non-neuronal monoamine transporters extraneuronal monoamine transporter (EMT) and organic cation transporter 2 (OCT2) (PMID 12538837).
  1-Methyl-4-phenylpyridinium => 1-Methyl-4-phenylpyridinium; tissue liver
  1-Methyl-4-phenylpyridinium => 1-Methyl-4-phenylpyridinium; tissue liver; inhibited by Agmatine
Homo sapiens: enzyme, SLC22A1 (O15245). Source: Polyspecific cation transporters mediate luminal release of acetylcholine from bronchial epithelium (PMID 15817714).
  1-Methyl-4-phenylpyridinium => 1-Methyl-4-phenylpyridinium; inhibited by Acetylcholine
Homo sapiens: enzyme, SLC22A1 (O15245). Source: Differential pharmacological in vitro properties of organic cation transporters and regional distribution in rat brain (PMID 16581093).
  1-Methyl-4-phenylpyridinium => 1-Methyl-4-phenylpyridinium; inhibited by Dextroamphetamine
  1-Methyl-4-phenylpyridinium => 1-Methyl-4-phenylpyridinium; inhibited by 3,4-Methylenedioxymethamphetamine
  1-Methyl-4-phenylpyridinium => 1-Methyl-4-phenylpyridinium; inhibited by Cocaine
  1-Methyl-4-phenylpyridinium => 1-Methyl-4-phenylpyridinium; inhibited by Phencyclidine
  1-Methyl-4-phenylpyridinium => 1-Methyl-4-phenylpyridinium; inhibited by Ketamine
  1-Methyl-4-phenylpyridinium => 1-Methyl-4-phenylpyridinium; inhibited by Dizocilpine
  1-Methyl-4-phenylpyridinium => 1-Methyl-4-phenylpyridinium; inhibited by Amantadine
  1-Methyl-4-phenylpyridinium => 1-Methyl-4-phenylpyridinium; inhibited by Memantine
Homo sapiens: enzyme, SLC22A1 (O15245). Source: Amino acids in transmembrane helix 1 confer major functional differences between human and mouse orthologs of the polyspecific membrane transporter OCT1 (PMID 35469921).
  1-Methyl-4-phenylpyridinium => 1-Methyl-4-phenylpyridinium
Homo sapiens: enzyme, SLC22A3 (O75751). Source: Differential pharmacological in vitro properties of organic cation transporters and regional distribution in rat brain (PMID 16581093).
  1-Methyl-4-phenylpyridinium => 1-Methyl-4-phenylpyridinium; inhibited by Dextroamphetamine
  1-Methyl-4-phenylpyridinium => 1-Methyl-4-phenylpyridinium; inhibited by 3,4-Methylenedioxymethamphetamine
  1-Methyl-4-phenylpyridinium => 1-Methyl-4-phenylpyridinium; inhibited by Phencyclidine
  1-Methyl-4-phenylpyridinium => 1-Methyl-4-phenylpyridinium; inhibited by Ketamine
  1-Methyl-4-phenylpyridinium => 1-Methyl-4-phenylpyridinium; inhibited by Dizocilpine
  1-Methyl-4-phenylpyridinium => 1-Methyl-4-phenylpyridinium; inhibited by Memantine
Mus musculus: enzyme, Slc22a1 (O08966). Source: Amino acids in transmembrane helix 1 confer major functional differences between human and mouse orthologs of the polyspecific membrane transporter OCT1 (PMID 35469921).
  1-Methyl-4-phenylpyridinium => 1-Methyl-4-phenylpyridinium
Rattus norvegicus: enzyme, Slc22a3 (O88446). Source: Differential pharmacological in vitro properties of organic cation transporters and regional distribution in rat brain (PMID 16581093).
  1-Methyl-4-phenylpyridinium => 1-Methyl-4-phenylpyridinium; tissue brain; inhibited by Dextroamphetamine
  1-Methyl-4-phenylpyridinium => 1-Methyl-4-phenylpyridinium; tissue brain; inhibited by 3,4-Methylenedioxymethamphetamine
  1-Methyl-4-phenylpyridinium => 1-Methyl-4-phenylpyridinium; tissue brain; inhibited by Phencyclidine
  1-Methyl-4-phenylpyridinium => 1-Methyl-4-phenylpyridinium; tissue brain; inhibited by Ketamine
  1-Methyl-4-phenylpyridinium => 1-Methyl-4-phenylpyridinium; tissue brain; inhibited by Memantine
Rattus norvegicus: enzyme, Slc22a1 (Q63089). Source: Selectivity of the polyspecific cation transporter rOCT1 is changed by mutation of aspartate 475 to glutamate (PMID 10570053).
  1-Methyl-4-phenylpyridinium => 1-Methyl-4-phenylpyridinium
  1-Methyl-4-phenylpyridinium => 1-Methyl-4-phenylpyridinium; inhibited by Cyanine 863
  1-Methyl-4-phenylpyridinium => 1-Methyl-4-phenylpyridinium; inhibited by Tetrapentylammonium, Cyanine 863
Rattus norvegicus: enzyme, Slc22a1 (Q63089). Source: Interaction of cations, anions, and weak base quinine with rat renal cation transporter rOCT2 compared with rOCT1 (PMID 11502595).
  1-Methyl-4-phenylpyridinium => 1-Methyl-4-phenylpyridinium; tissue kidney
Rattus norvegicus: enzyme, Slc22a1 (Q63089). Source: Agmatine is efficiently transported by non-neuronal monoamine transporters extraneuronal monoamine transporter (EMT) and organic cation transporter 2 (OCT2) (PMID 12538837).
  1-Methyl-4-phenylpyridinium => 1-Methyl-4-phenylpyridinium; inhibited by Agmatine
Rattus norvegicus: enzyme, Slc22a1 (Q63089). Source: Polyspecific cation transporters mediate luminal release of acetylcholine from bronchial epithelium (PMID 15817714).
  1-Methyl-4-phenylpyridinium => 1-Methyl-4-phenylpyridinium; inhibited by Acetylcholine
Rattus norvegicus: enzyme, Slc22a1 (Q63089). Source: Differential pharmacological in vitro properties of organic cation transporters and regional distribution in rat brain (PMID 16581093).
  1-Methyl-4-phenylpyridinium => 1-Methyl-4-phenylpyridinium; tissue brain; inhibited by Dextroamphetamine
  1-Methyl-4-phenylpyridinium => 1-Methyl-4-phenylpyridinium; tissue brain; inhibited by 3,4-Methylenedioxymethamphetamine
  1-Methyl-4-phenylpyridinium => 1-Methyl-4-phenylpyridinium; tissue brain; inhibited by Cocaine
  1-Methyl-4-phenylpyridinium => 1-Methyl-4-phenylpyridinium; tissue brain; inhibited by Phencyclidine
  1-Methyl-4-phenylpyridinium => 1-Methyl-4-phenylpyridinium; tissue brain; inhibited by Ketamine
  1-Methyl-4-phenylpyridinium => 1-Methyl-4-phenylpyridinium; tissue brain; inhibited by Dizocilpine
  1-Methyl-4-phenylpyridinium => 1-Methyl-4-phenylpyridinium; tissue brain; inhibited by Amantadine
  1-Methyl-4-phenylpyridinium => 1-Methyl-4-phenylpyridinium; tissue brain; inhibited by Memantine
Rattus norvegicus: enzyme, Slc22a1 (Q63089). Source: Electrogenic properties and substrate specificity of the polyspecific rat cation transporter rOCT1 (PMID 8955087).
  1-Methyl-4-phenylpyridinium => 1-Methyl-4-phenylpyridinium
Rattus norvegicus: enzyme, Slc22a2 (Q9R0W2). Source: Interaction of cations, anions, and weak base quinine with rat renal cation transporter rOCT2 compared with rOCT1 (PMID 11502595).
  1-Methyl-4-phenylpyridinium => 1-Methyl-4-phenylpyridinium; tissue kidney
Rattus norvegicus: enzyme, Slc22a2 (Q9R0W2). Source: Polyspecific cation transporters mediate luminal release of acetylcholine from bronchial epithelium (PMID 15817714).
  1-Methyl-4-phenylpyridinium => 1-Methyl-4-phenylpyridinium; inhibited by Acetylcholine
Rattus norvegicus: enzyme, Slc22a2 (Q9R0W2). Source: Differential pharmacological in vitro properties of organic cation transporters and regional distribution in rat brain (PMID 16581093).
  1-Methyl-4-phenylpyridinium => 1-Methyl-4-phenylpyridinium; tissue brain; inhibited by Dextroamphetamine
  1-Methyl-4-phenylpyridinium => 1-Methyl-4-phenylpyridinium; tissue brain; inhibited by 3,4-Methylenedioxymethamphetamine
  1-Methyl-4-phenylpyridinium => 1-Methyl-4-phenylpyridinium; tissue brain; inhibited by Cocaine
  1-Methyl-4-phenylpyridinium => 1-Methyl-4-phenylpyridinium; tissue brain; inhibited by Phencyclidine
  1-Methyl-4-phenylpyridinium => 1-Methyl-4-phenylpyridinium; tissue brain; inhibited by Ketamine
  1-Methyl-4-phenylpyridinium => 1-Methyl-4-phenylpyridinium; tissue brain; inhibited by Amantadine
  1-Methyl-4-phenylpyridinium => 1-Methyl-4-phenylpyridinium; tissue brain; inhibited by Memantine